mezerein
Mus musculus, Comparative Toxicogenomics Database, MeSH C011309

Mezerein results in increased expression of mRNA:
- Ccnb1, Chek1, Dmp1, Fosl1, Hells, Il1rl1, Jun, Junb, Mcm3, Nup54, Orm1, Phex, Pik3r5, Prl2c3, Rad21, Rad51ap1, Rif1, Scarb1, Slc2a1, Stmn1, Tfrc, Vegfa (PMID 19000923)
- Il1a (PMID 7665919)
- Prl2c2 (PMID 14514435)
- Tgfb1 (PMID 8148055)

Mezerein results in decreased activity of protein:
- Cat (PMID 12065085)

Mezerein results in increased expression of protein:
- Il1a (PMID 7665919)

Mezerein results in increased activity of protein:
- Odc1 (PMID 12065085)

Interactions in context:
- Iron-Dextran Complex promotes the reaction [mezerein results in decreased activity of CAT protein] (PMID 12065085)
- Iron promotes the reaction [mezerein results in decreased activity of CAT protein] (PMID 12065085)
- [9,10-Dimethyl-1,2-benzanthracene co-treated with Tetradecanoylphorbol Acetate co-treated with mezerein] results in increased expression of HRAS mRNA (PMID 3115617)
- Plant Extracts inhibits the reaction [mezerein results in increased expression of IL1A mRNA] (PMID 7665919)
- Plant Extracts inhibits the reaction [mezerein results in increased expression of IL1A protein] (PMID 7665919)
- Glutathione inhibits the reaction [mezerein results in increased activity of ODC1 protein] (PMID 3098411)
- Iron-Dextran Complex promotes the reaction [mezerein results in increased activity of ODC1 protein] (PMID 12065085)
- Iron promotes the reaction [mezerein results in increased activity of ODC1 protein] (PMID 12065085)
- Sodium Selenite inhibits the reaction [mezerein results in increased activity of ODC1 protein] (PMID 3098411)
- Vitamin E inhibits the reaction [mezerein results in increased activity of ODC1 protein] (PMID 3098411)
